MNXR106294: Mitochondrial Carrier (MC)

Reaction: ADP (MNXM40333) [side 1] + dGDP (MNXM436) [side 2] = ADP (MNXM40333) [side 2] + dGDP (MNXM436) [side 1]
Mass and charge balanced. Transport between compartments.
Compounds:
- ADP (MNXM40333; chebi:456216), C10H12N5O10P2, charge -3, SMILES NC1=NC=NC2=C1N=CN2[C@@H]1O[C@H](COP(=O)([O-])OP(=O)([O-])[O-])[C@@H](O)[C@H]1O
- dGDP (MNXM436; chebi:58595), C10H12N5O10P2, charge -3, SMILES NC1=NC2=C(N=CN2[C@H]2C[C@H](O)[C@@H](COP(=O)([O-])OP(=O)([O-])[O-])O2)C(=O)N1
EC numbers: 2.A.29.16.1

The same reaction in each source database:
- BiGG r2425 (Mitochondrial Carrier (MC)): ADP C10H12N5O10P2 [cytosol] + DGDP C10H12N5O10P2 [mitochondrion] = DGDP C10H12N5O10P2 [cytosol] + ADP C10H12N5O10P2 [mitochondrion]
- VMH r2425: ADP [mitochondrion] + dGDP [cytosol] => ADP [cytosol] + dGDP [mitochondrion]
